Reaction: Reduced glutathione + Trichloroethene <-> HCl + S-(1,2-Dichlorovinyl)glutathione (SABIO-RK)
Pathways: Metabolism of xenobiotics by cytochrome P450
KEGG Reaction: R07100